A compound

[Properties]
Formula: C35H64O6
Exact mass: 580.4703
Mol weight: 580.88

Name of this compound: Giganin
KEGG compound C08488

[Cross-references]
CAS: 151484-76-3
PubChem: 10681
KNApSAcK: C00001311
NIKKAJI: J752.566D
